LexA - Burkholderia
Burkholderia, RegPrecise 3

Biological process: SOS response
Effector: DNA damage
Regulator family: LexA
Regulator type: Transcription factor
Regulation mode: repressor
Genomes: Burkholderia mallei ATCC 23344 (10 genes); Burkholderia xenovorans LB400 (11 genes); Burkholderia vietnamiensis G4 (21 genes); Burkholderia pseudomallei K96243 (9 genes); Burkholderia cepacia AMMD (14 genes); Burkholderia phymatum STM815 (12 genes); Burkholderia sp. 383 (13 genes); Burkholderia glumae BGR1 (14 genes)
Most common sites: CACTGTTTTTTTATACAGTG, CACTGTGTTTTTGTACAGTA, TACTGTATGTTTGTACAGTA, TACTGTATAAAAATACAGCT, CACTGTATATTTGTACAGTA, CACTGTCTATCCATACAGTT

Regulated gene orthologs, most conserved first:
- PF04055 (DNA repair photolyase): 8 of 8 genomes (BMA0406, Bxe_A1003, Bcep1808_0987, BPSL2495, Bamb_0942, Bphy_0767, Bcep18194_A4180, bglu_1g09000)
- PF10616 (Protein of unknown function DUF2471): 8 of 8 genomes (BMAA0003, Bxe_B3023, Bcep1808_3790, BPSS0003, Bamb_4970, Bphy_4157, Bcep18194_B3181, bglu_2g00070)
- uvrA (Excinuclease ABC subunit A): 8 of 8 genomes (BMAA0062, Bxe_A3001, Bcep1808_6497, BPSS0058, Bamb_6248, Bphy_1549, Bcep18194_C7351, bglu_2g07270)
- lexA (SOS-response repressor and protease LexA (EC 3.4.21.88)): 8 of 8 genomes (BMA1211, Bxe_A2471, Bcep1808_1552, BPSL1840, Bamb_1496, Bphy_1630, Bcep18194_A4738, bglu_1g18740)
- recA (Recombinase A): 8 of 8 genomes (BMA0272, Bxe_A0671, Bcep1808_2763, BPSL0776, Bamb_2699, Bphy_0440, Bcep18194_A5979, bglu_1g29970)
- recX (Regulatory protein RecX): 8 of 8 genomes (BMA0273, Bxe_A0672, Bcep1808_2762, BPSL0777, Bamb_2698, Bphy_0441, Bcep18194_A5978, bglu_1g29960)
- PF00589 (Predicted integrase/recombinase): 7 of 8 genomes (BMAA0002, Bxe_B3024, Bcep1808_3791, BPSS0002, Bamb_4969, Bphy_4156, bglu_2g00060)
- BPSS1334 (Conserved hypothetical protein): 7 of 8 genomes (BMAA0943, Bxe_A3818, Bcep1808_4711, BPSS1334, Bamb_3559, Bcep18194_B1879, bglu_2g10090)
- imuA (Predicted RecA/RadA recombinase): 7 of 8 genomes (BMA3143, Bxe_A0227, Bcep1808_2932, Bamb_2888, Bphy_1972, Bcep18194_A6158, bglu_1g31560)
- dinB (DNA polymerase IV (EC 2.7.7.7)): 5 of 8 genomes (BMA1727, Bcep1808_2222, BPSL2306, Bamb_2179, Bcep18194_A5448)
- PF08774 (Hypothetical protein, restriction endonuclease-like VRR-NUC domain): 5 of 8 genomes (Bxe_B1179, Bcep1808_4916, Bamb_3800, Bphy_5308, Bcep18194_B1631)
- PF06733 (DinG family ATP-dependent helicase CPE1197): 5 of 8 genomes (Bxe_B1180, Bcep1808_4917, Bamb_3801, Bphy_5309, Bcep18194_B1630)
- imuB (DNA polymerase-like protein PA0670): 5 of 8 genomes (Bcep1808_2931, Bamb_2887, Bphy_1971, Bcep18194_A6157, bglu_1g31550)
- dnaE2 (DNA polymerase III alpha subunit (EC 2.7.7.7)): 5 of 8 genomes (Bcep1808_2930, Bamb_2886, Bphy_1970, Bcep18194_A6156, bglu_1g31540)
